Curated chemical-gene interactions, Comparative Toxicogenomics Database
Organism: Drosophila melanogaster

Effects on cell and tissue processes:
- the compound analog inhibits the reaction [C9ORF72 protein alternative form results in increased neuron death], in Retina, Neurons, Lysosomes (PMID 33661518)

Compound: N-phenylbutanamide (MeSH C000630220)
